One subsystem of Published model iAN840m, a genome-scale metabolic model of an organism that the file does not name: 3 reactions and 7 genes.
The model file names no subsystems; reactions are grouped by the subsystem or pathway that their identifiers have in BiGG, VMH, KEGG or MetaCyc, so a group may be only a fragment of its pathway.

reaction | equation | compartment | EC | gene rule | PMID
Fatty acid oxidation (tetradecanoate) | ATP_C10H12N5O13P3 + 7 CoA + 6 FAD + 6 H2O_H2O + 6 NAD+ + tetradecanoate n C140 → 7 Acetyl CoA + AMP_C10H12N5O7P + 6 FADH2 + 6 H_H + 6 Nicotinamide adenine dinucleotide reduced + Diphosphate_HO7P2 | cytosol | - | (fAA1 and fadA and fadB and fadE) or (fAA1 and fadA and fadJ and fadE) or (fAA1 and fadI and fadB and fadE) or (fAA1 and fadI and fadJ and fadE) or (fadD and fadA and fadB and fadE) or (fadD and fadA and fadJ and fadE) or (fadD and fadI and fadB and fadE) or (fadD and fadI and fadJ and fadE) | -
Fatty acid oxidation (n C16:0) | ATP_C10H12N5O13P3 + 8 CoA + 7 FAD + 7 H2O_H2O + Hexadecanoate n C160 + 7 NAD+ → 8 Acetyl CoA + AMP_C10H12N5O7P + 7 FADH2 + 7 H_H + 7 Nicotinamide adenine dinucleotide reduced + Diphosphate_HO7P2 | cytosol | - | (fAA1 and fadA and fadB and fadE) or (fAA1 and fadA and fadJ and fadE) or (fAA1 and fadI and fadB and fadE) or (fAA1 and fadI and fadJ and fadE) or (fadD and fadA and fadB and fadE) or (fadD and fadA and fadJ and fadE) or (fadD and fadI and fadB and fadE) or (fadD and fadI and fadJ and fadE) | -
Fatty acid oxidation (octadecanoate) | ATP_C10H12N5O13P3 + 9 CoA + 8 FAD + 8 H2O_H2O + 8 NAD+ + octadecanoate n C180 → 9 Acetyl CoA + AMP_C10H12N5O7P + 8 FADH2 + 8 H_H + 8 Nicotinamide adenine dinucleotide reduced + Diphosphate_HO7P2 | cytosol | - | (fAA1 and fadA and fadB and fadE) or (fAA1 and fadA and fadJ and fadE) or (fAA1 and fadI and fadB and fadE) or (fAA1 and fadI and fadJ and fadE) or (fadD and fadA and fadB and fadE) or (fadD and fadA and fadJ and fadE) or (fadD and fadI and fadB and fadE) or (fadD and fadI and fadJ and fadE) | -

Genes: fAA1, fadA, fadB, fadE, fadJ, fadI, fadD

Subsystem: Fatty Acid Metabolism